MNXR184224: reaction in the MetaNetX namespace

Reaction: CPD-18867 (MNXM1101003) + S-adenosyl-L-homocysteine (MNXM1102167) + H(+) (MNXM1) = CPD-18866 (MNXM1101052) + S-adenosyl-L-methionine (MNXM1363767)
Mass and charge balanced.
Compounds:
- CPD-18867 (MNXM1101003; seedM:cpd36314), C34H33MgN4O4*3, charge -1, SMILES [*]CC1=C2C=C3C(CC([*])[*])=C(C)C4=CC5=C(C(C)O)C(C)=C6C(C)=C7[C@@H](C)[C@H](CCC(=O)[O-])C8=C9CC(=O)C1=C9N2[Mg](N56)(N78)~N43
- S-adenosyl-L-homocysteine (MNXM1102167; chebi:57856), C14H20N6O5S, charge 0, SMILES NC1=NC=NC2=C1N=CN2[C@@H]1O[C@H](CSCC[C@H]([NH3+])C(=O)[O-])[C@@H](O)[C@H]1O
- H(+) (MNXM1; mnx:PROTON), H, charge 1, SMILES [H+]
- CPD-18866 (MNXM1101052; seedM:cpd36624), C33H31MgN4O4*3, charge -1, SMILES [*]CC1=C2C=C3C(CC([*])[*])=C(C)C4=CC5=C(C(C)O)C(C)=C6C=C7[C@@H](C)[C@H](CCC(=O)[O-])C8=C9CC(=O)C1=C9N2[Mg](N65)(N78)~N43
- S-adenosyl-L-methionine (MNXM1363767; chebi:59789), C15H23N6O5S, charge 1, SMILES C[S+](CC[C@H]([NH3+])C(=O)[O-])C[C@H]1O[C@@H](N2C=NC3=C2N=CN=C3N)[C@H](O)[C@@H]1O

The same reaction in each source database:
- ModelSEED rxn41738: S-Adenosyl-L-methionine + CPD-18866 = S-Adenosyl-homocysteine + H+ + CPD-18867
